# small monomeric GTPase
EC 3.6.5.2
Class: Hydrolases > Acting on acid anhydrides > Acting on GTP to facilitate cellular and subcellular movement
Systematic name: GTP phosphohydrolase (cell-regulating)

[Reaction]
GTP + H2O = GDP + phosphate

[Reactions in KEGG]
GTP + H2O <=> GDP + Orthophosphate (R00335)

[Substrates]
GTP; H2O

[Products]
GDP; phosphate

[Comment]
A family of about 50 enzymes with a molecular mass of 21 kDa that are distantly related to the alpha-subunit of heterotrimeric G-protein GTPase (EC 3.6.5.1). They are involved in cell-growth regulation (Ras subfamily), membrane vesicle traffic and uncoating (Rab and ARF subfamilies), nuclear protein import (Ran subfamily) and organization of the cytoskeleton (Rho and Rac subfamilies).

[Orthologs]
Ras-related protein Rab-7A (RAB7A, YPT7, K07897): human RAB7A; budding yeast YPT7; Arabidopsis RABG3B, RABG3E, RABG3d, RAB7A, RABG3c, RAB7B, RABG3A
Ras-related protein Rab-6 (RAB6, K07893): human RAB6D, RAB6A, RAB6C; Arabidopsis RABH1d, RAB6A, RABH1e
Ras-related protein Rab-6B (RAB6B, K07894): human RAB6B

[History]
EC 3.6.5.2 created 2000 as EC 3.6.1.47, transferred 2003 to EC 3.6.5.2

[References]
Bourne HR et al. The GTPase superfamily: conserved structure and molecular mechanism. Nature 349:117-27 (1991) PMID:1898771
Hall A. Small GTP-binding proteins and the regulation of the actin cytoskeleton. Annu Rev Cell Biol 10:31-54 (1994) PMID:7888179
Geyer M and Wittinghofer A. GEFs, GAPs, GDIs and effectors: taking a closer (3D) look at the regulation of Ras-related GTP-binding proteins. Curr Opin Struct Biol 7:786-92 (1997) PMID:9434896
Vitale N et al. Molecular characterization of the GTPase-activating domain of ADP-ribosylation factor domain protein 1 (ARD1). J Biol Chem 273:2553-60 (1998) PMID:9446556
